cis-Golgi network membrane
Organism: Homo sapiens
Source: UniProt location, location

Members (41):
BET1, BOK, ERGIC2, ERGIC3, EXT1, EXT2, GOLGA2, GOLM1, GORASP1, GOSR2, GPR108, NDST1, NUCB1, PHTF1, PMEL, RAB18, RAB30, RETREG1, RHBDD2, RNF183, SEC22B, SLC35C2, SLC39A7, TMED1, TMED10, TMED2, TMED3, TMED5, TMED7, TMED9, TMEM241, TRIP11, VPS13B, YIPF1, YIPF2, YIPF3, YIPF4, YIPF5, YIPF7, ZDHHC21, ZFPL1